# ACSL4 (Long-chain-fatty-acid--CoA ligase 4, O60488, 2), Homo sapiens

Lipid metabolism enzyme curated in SwissLipids (SLP:000000516). Curated reactions: 3.

1. CoA + ATP + hexadecanoate => hexadecanoyl-CoA + diphosphate + AMP (RHEA:30752)
2. ATP + (E)-hexadec-2-enoate + CoA => AMP + (2E)-hexadecenoyl-CoA + diphosphate (RHEA:36140)
3. ATP + CoA + (5Z,8Z,11Z,14Z)-eicosatetraenoate => (5Z,8Z,11Z,14Z)-eicosatetraenoyl-CoA + AMP + diphosphate (RHEA:19714)